GTF2I (general transcription factor IIi)
Signalling relations curated in SPIKE. Organism: Homo sapiens.

- Upstream: CREB1 activates (+) GTF2I by transcription regulation. CREB1 TF target genes [Sherman 2010, PMID 20864035]
- Upstream: BTK activates (+) GTF2I by phosphorylation [Mani 1997, PMID 9020138]
- Downstream: GTF2I activates (+) CCND1 by transcription regulation [Desgranges 2005, PMID 16314517]
- Interacts with: DBP [PMID 15140983]; MAGEA6 (Y2H) [PMID 17145710, 17353931]; GSTK1 (Y2H) [PMID 17145710, 17353931]; PTP4A3 (Y2H) [PMID 17145710, 17353931]; ARF6 (Y2H) [PMID 17145710]; NFKB2 (Y2H) [PMID 14743216, 17145710]; ARID3A [PMID 16738337]; BTK (Y2H) [PMID 9012831, 17145710]; SFPQ (IP); OTUB2 (IP) [PMID 19615732]; LSM8 (Y2H) [PMID 17145710]